One subsystem of OptFlux repository model iBP722, a genome-scale metabolic model of an organism that the file does not name: 1 reaction and 1 gene.
The model file names no subsystems; reactions are grouped by the subsystem or pathway that their identifiers have in BiGG, VMH, KEGG or MetaCyc, so a group may be only a fragment of its pathway.

- N-Acetyl-D-glucosamine + ATP -> ADP + N-Acetyl-D-glucosamine 6-phosphate in the cytosol. ATP:N-acetyl-D-glucosamine 6-phosphotransferase (EC 2.7.1.59), encoded by Asuc_1504.

Subsystem: Murein Recycling